MNXR160785: Phosphatidylinositol 4-kinase (20:5(5Z,8Z,11Z,14Z,17Z)/20:5(5Z,8Z,11Z,14Z,17Z))

Reaction: Phosphatidylinositol(20:5(5Z,8Z,11Z,14Z,17Z)/20:5(5Z,8Z,11Z,14Z,17Z)) (MNXM1093620) + ATP (MNXM3) = 1-Phosphatidyl-1D-myo-inositol 4-phosphate(20:5(5Z,8Z,11Z,14Z,17Z)/20:5(5Z,8Z,11Z,14Z,17Z)) (MNXM1093676) + ADP (MNXM40333)
Not balanced or not checked.
Compounds:
- Phosphatidylinositol(20:5(5Z,8Z,11Z,14Z,17Z)/20:5(5Z,8Z,11Z,14Z,17Z)) (MNXM1093620; biggM:pail205n3)
- ATP (MNXM3; chebi:30616), C10H12N5O13P3, charge -4, SMILES NC1=NC=NC2=C1N=CN2[C@@H]1O[C@H](COP(=O)([O-])OP(=O)([O-])OP(=O)([O-])[O-])[C@@H](O)[C@H]1O
- 1-Phosphatidyl-1D-myo-inositol 4-phosphate(20:5(5Z,8Z,11Z,14Z,17Z)/20:5(5Z,8Z,11Z,14Z,17Z)) (MNXM1093676; biggM:pail4p205n3)
- ADP (MNXM40333; chebi:456216), C10H12N5O10P2, charge -3, SMILES NC1=NC=NC2=C1N=CN2[C@@H]1O[C@H](COP(=O)([O-])OP(=O)([O-])[O-])[C@@H](O)[C@H]1O

The same reaction in each source database:
- BiGG PIP4K_EPA_EPA_c (Phosphatidylinositol 4-kinase (20:5(5Z,8Z,11Z,14Z,17Z)/20:5(5Z,8Z,11Z,14Z,17Z))): ADP C10H12N5O10P2 + H+ + 1-Phosphatidyl-1D-myo-inositol 4-phosphate(20:5(5Z,8Z,11Z,14Z,17Z)/20:5(5Z,8Z,11Z,14Z,17Z)) = ATP C10H12N5O13P3 + Phosphatidylinositol(20:5(5Z,8Z,11Z,14Z,17Z)/20:5(5Z,8Z,11Z,14Z,17Z))
